A lipid-related gene of Homo sapiens (LIPID MAPS Proteome Database).

EC Number: 2.7.7.14
Summary: This gene encodes an enzyme that catalyzes the formation of CDP-ethanolamine from CTP and phosphoethanolamine in the Kennedy pathway of phospholipid synthesis. Alternative splicing results in multiple transcript variants. [provided by RefSeq, May 2010]
Catalytic Activity: CTP + ethanolamine phosphate = diphosphate + CDP-ethanolamine.
Function: Plays an important role in the biosynthesis of the phospholipid phosphatidylethanolamine. Catalyzes the formation of CDP-ethanolamine.
Pathway: Phospholipid metabolism; phosphatidylethanolamine biosynthesis; phosphatidylethanolamine from ethanolamine: step 2/3.
Similarity: Belongs to the cytidylyltransferase family.
Tissue Specificity: Strongest expression in liver, heart, and skeletal muscle.
KEGG pathways: Glycerophospholipid metabolism
Reactome pathways: Glycerophospholipid biosynthesis; Synthesis of PE
GO function: ethanolamine-phosphate cytidylyltransferase activity (TAS)
GO process: glycerophospholipid biosynthetic process (TAS); phosphatidylethanolamine biosynthetic process (TAS); phospholipid biosynthetic process (TAS); phospholipid metabolic process (TAS); small molecule metabolic process (TAS)
GO component: endoplasmic reticulum membrane (TAS)
Domains: Cytidyltransferase-like domain; Rossmann-like alpha/beta/alpha sandwich fold

Together, these records describe PCYT2, phosphate cytidylyltransferase 2, ethanolamine (Homo sapiens).